(R)-pantothenate biosynthesis in Coxiella burnetii (strain RSA 493 / Nine Mile phase I)

Class: Cofactor biosynthesis

Sub-pathway: (R)-pantoate from 3-methyl-2-oxobutanoate
Step 1 of 2: 3-methyl-2-oxobutanoate hydroxymethyltransferase, gene panB (CBU_0424), UniProt Q83EA2, EC 2.1.2.11
  (6R)-5,10-methylene-5,6,7,8-tetrahydrofolate + 3-methyl-2-oxobutanoate + H2O = 2-dehydropantoate + (6S)-5,6,7,8-tetrahydrofolate [RHEA:11824]
  Cofactors: Mg(2+)
  Location: Cytoplasm
  Function: Catalyzes the reversible reaction in which hydroxymethyl group from 5,10-methylenetetrahydrofolate is transferred onto alpha-ketoisovalerate to form ketopantoate.
  Evidence for the pathway: by sequence model

Sub-pathway: beta-alanine from L-aspartate
Step 1 of 1: Aspartate 1-decarboxylase, gene panD (CBU_0422), UniProt Q83EA4, EC 4.1.1.11
  L-aspartate + H(+) = beta-alanine + CO2 [RHEA:19497]
  Cofactors: pyruvate
  Location: Cytoplasm
  Evidence for the pathway: by sequence model

Sub-pathway: (R)-pantothenate from (R)-pantoate and beta-alanine
Step 1 of 1: Pantothenate synthetase, gene panC (CBU_0423), UniProt Q83EA3, EC 6.3.2.1
  (R)-pantoate + beta-alanine + ATP = (R)-pantothenate + AMP + diphosphate + H(+) [RHEA:10912]
  Location: Cytoplasm
  Function: Catalyzes the condensation of pantoate with beta-alanine in an ATP-dependent reaction via a pantoyl-adenylate intermediate.
  Evidence for the pathway: by sequence model
